Schematic plots illustrate the signaling mechanism of other organokines in intervertebral disc cells
Roles of organokines in intervertebral disc homeostasis and degeneration. Yuxin He, et al. Front Endocrinol (Lausanne). 2024;15(NA). PMC10963452, F4

Schematic plots illustrate the signaling mechanism of other organokines in intervertebral disc cells. Irisin binds Integrin receptors to activate autophagy and inhibit LATS/YAP pathway to protect disc from degeneration. Apelin, binding APJ receptors to activate PI3K/Akt pathway and induce TFEB-mediated autophagy to protect disc from degeneration. FSTL-1, binding TLR-4, DIP2A, BMPRs or Wnt receptors, could activate MAPK, JNK, ERK1/2, NF-κB and Smad pathway to promote disc degeneration. Additionally, the FSTL-1 deficiency inhibit the maintenance of disc homeostasis. ANP binds NPR to protect cell from apoptosis and oxidative damage by activating NRF2/HO-1 pathway. Ghrelin binds GHSR to activate Akt and inhibit NF-κB pathways to protect disc from degeneration. GLP-1 or its analogs, binding to GLP-1R, activate PI3K/Akt/mTOR, PI3K/Akt/GSK3β, as well as inhibiting MAPK/AP-1 pathways to protect disc from degeneration. Amylin binds RAMPs or CTR to activate PI3K/Akt/mTOR pathway and inhibits MAPK/AP-1 pathways to protect disc from degeneration. Meanwhile, Amylin aggregates could inhibit IL-1β/IL1Ra interactions. ANGPTL4/8 could bind Integrin receptors or Ig-like receptors to activate NF-κB pathway to promote disc degeneration. Graphic elements were created using biorender.com

Automatic matches of the figure's words to Homo sapiens gene names (unchecked): FSTL1, DIP2A, TFEB, KEAP1, GHSR, ANGPTL8, ANGPTL4, MTOR, GSK3B, MAF
